Phosphatidylglycerophosphate
KEGG compound C03892
Also called: 1-(3-sn-Phosphatidyl)-sn-glycerol 3-phosphate; 3-(3-Phosphatidyl)-D-glycerol 1-phosphate; 1,2-Diacyl-sn-glycero-3-phospho-sn-glycerol 3'-phosphate

Properties:
* Formula: C8H14O13P2R2

Reactions:
* CDP-diacylglycerol + sn-Glycerol 3-phosphate <=> CMP + Phosphatidylglycerophosphate (R01801, EC 2.7.8.5)
* Phosphatidylglycerophosphate + H2O <=> Phosphatidylglycerol + Orthophosphate (R02029, EC 3.1.3.27)

Pathways:
* Glycerophospholipid metabolism (map00564)
* Metabolic pathways (map01100)

Classification:
* Lipids > GP  Glycerophospholipids > GP05 Glycerophosphoglycerophosphates > GP0501 Diacylglycerophosphoglycerophosphates

Comment:
* Generic compound in reaction hierarchy

Cross-references:
* PubChem: 6624
